A compound

## Properties
Formula: C6H6O7S
Exact mass: 221.9834
Mol weight: 222.17

## Reactions
3-Sulfomuconate <=> this compound (R05394, EC 5.5.1.-)
this compound + H2O <=> HSO3- + 2-Maleylacetate + H+ (R05420, EC 3.1.1.92)

## Pathways
Aminobenzoate degradation (map00627)
Microbial metabolism in diverse environments (map01120)

The compound described above: 4-Sulfolactone
KEGG compound C06676
Also called: 4-Carboxymethyl-4-sulfobut-2-en-4-olide; 4-Sulfomuconolactone

## Cross-references
PubChem: 8901
ChEBI: 28947
NIKKAJI: J2.763.432J
